Curated chemical-gene interactions, Comparative Toxicogenomics Database
Organism: Solenopsis invicta

The compound results in increased activity of protein:
- HSTRPA (PMID 29445768)

Interactions in context:
- [the compound results in increased activity of HSTRPA protein] which results in increased uptake of Calcium (PMID 29445768)

Compound: cinnamaldehyde (MeSH C012843)
